monascorubrin biosynthetic gene cluster (FunBGCs FBGC00590)

Organism: Talaromyces marneffei PM1
Core enzymes: NR-PKS

Genes, in cluster order
- pks3 (GQ26_0231610; KFX45541.1; 2683 aa, +): polyketide synthase PKS3
- rp1 (GQ26_0231620; KFX45544.1; 602 aa, -): transcription factor RP1
- rp2 (GQ26_0231630; KFX45548.1; 2045 aa, -): fatty acid synthase subunit beta RP2
- rp3 (GQ26_0231640; KFX45549.1; 1629 aa, +): fatty acid synthase subunit alpha RP3
- rp4 (GQ26_0231650; KFX45551.1; 369 aa, -): medium-chain dehydrogenase/reductase RP4

References: PMID 25335861, doi:10.1038/srep06728